Organism: Saccharomyces cerevisiae S288C
Source: YHTP2008, clusters from affinity purification and mass spectrometry

Subunits:
GCD10
GCD14

Related known complex: Gcd10p-Gcd14p complex

Complex: High-throughput cluster 222